# Bleeding disorder platelet-type
KEGG disease H01235
Category: Hematologic disease

Bleeding disorder platelet-type is a condition characterized by mild to moderate mucocutaneous bleeding. Patients are with platelet dysfunction but normal platelet number. It has been reported that these disorders are associated with mutations in key platelet activation receptors, namely those for ADP, collagen and thromboxane A2.

## Genes
  (BDPLT5/QPD) PLAU (plasminogen activator, urokinase)
  (BDPLT8) P2RY12 (purinergic receptor P2Y12)
  (BDPLT11) GP6 (glycoprotein VI platelet)
  (BDPLT13) TBXA2R (thromboxane A2 receptor)
  (BDPLT15) ACTN1 (actinin alpha 1)
  (BDPLT16) ITGA2B (integrin subunit alpha 2b)
  (BDPLT17) GFI1B (growth factor independent 1B transcriptional repressor)
  (BDPLT18) RASGRP2 (RAS guanyl releasing protein 2)
  (BDPLT19) PRKACG (protein kinase cAMP-activated catalytic subunit gamma)
  (BDPLT20) SLFN14 (schlafen family member 14)
  (BDPLT21) FLI1 (Fli-1 proto-oncogene, ETS transcription factor)
  (BDPLT22) EPHB2 (EPH receptor B2)
  (BDPLT24) ITGB3 (integrin subunit beta 3)
  (BDPLT25) TPM4 (tropomyosin 4)
  ITGA2 (integrin subunit alpha 2)

## Pathways
  Platelet activation (hsa04611)
  ECM-receptor interaction (hsa04512)
  Efferocytosis (hsa04148)
  Neuroactive ligand signaling (hsa04082)
  IGSF CAM signaling (hsa04517)
  Integrin signaling (hsa04518)

## Networks
  Coagulation cascade (nt06514)
  Efferocytosis (nt06535)
  Neuroactive ligand signaling (nt06544)
  IgSF CAM signaling (nt06546)
  Integrin signaling (nt06548)

## Subgroups
  Glanzmann thrombasthenia
  Scott syndrome
  CD36 deficiency
  Quebec platelet disorder (QPD)

## Classification
  Human diseases in ICD-11 classification > 03 Diseases of the blood or blood-forming organs > Coagulation defects, purpura or other haemorrhagic or related conditions > 3B62  Qualitative platelet defects
  Pathway-based classification of diseases > Cellular process > nt06535  Efferocytosis
  Pathway-based classification of diseases > Cellular process > nt06544  Neuroactive ligand signaling
  Pathway-based classification of diseases > Cellular process > nt06546  IgSF CAM signaling
  Pathway-based classification of diseases > Cellular process > nt06548  Integrin signaling
  Pathway-based classification of diseases > Immune system > nt06514  Coagulation cascade

## Cross-references
  ICD-11: 3B62
  MeSH: C536260 C565220 C566000 C566060
  OMIM: 601709 609821 614200 614201 614009 615888 616913 617443 615193 187800 187900 616176 618462 619271 620486

## References
  Diamandis M et al. Quebec platelet disorder is linked to the urokinase plasminogen activator gene (PLAU) and increases expression of the linked allele in megakaryocytes. Blood 113:1543-6 (2009) PMID:18988861 [BDPLT5/QPD]
  Cattaneo M et al. Molecular bases of defective signal transduction in the platelet P2Y12 receptor of a patient with congenital bleeding. Proc Natl Acad Sci U S A 100:1978-83 (2003) PMID:12578987 [BDPLT8]
  Hermans C et al. A compound heterozygous mutation in glycoprotein VI in a patient with a bleeding disorder. J Thromb Haemost 7:1356-63 (2009) PMID:19552682 [BDPLT11]
  Watson S et al. Phenotypic approaches to gene mapping in platelet function disorders - identification of new variant of P2Y12, TxA2 and GPVI receptors. Hamostaseologie 30:29-38 (2010) PMID:20162250 [BDPLT8_11_13]
  Kunishima S et al. ACTN1 mutations cause congenital macrothrombocytopenia. Am J Hum Genet 92:431-8 (2013) PMID:23434115 [BDPLT15]
  Kunishima S et al. Heterozygous ITGA2B R995W mutation inducing constitutive activation of the alphaIIbbeta3 receptor affects proplatelet formation and causes congenital macrothrombocytopenia. Blood 117:5479-84 (2011) PMID:21454453 [BDPLT16]
  A Dominant-Negative GFI1B Mutation in the Gray Platelet Syndrome. N Engl J Med 373:782 (2015) PMID:26287868 [BDPLT17]
  Canault M et al. Human CalDAG-GEFI gene (RASGRP2) mutation affects platelet function and causes severe bleeding. J Exp Med 211:1349-62 (2014) PMID:24958846 [BDPLT18]
  Manchev VT et al. A new form of macrothrombocytopenia induced by a germ-line mutation in the PRKACG gene. Blood 124:2554-63 (2014) PMID:25061177 [BDPLT19]
  Fletcher SJ et al. SLFN14 mutations underlie thrombocytopenia with excessive bleeding and platelet secretion defects. J Clin Invest 125:3600-5 (2015) PMID:26280575 [BDPLT20]
  Saultier P et al. Macrothrombocytopenia and dense granule deficiency associated with FLI1 variants: ultrastructural and pathogenic features. Haematologica 102:1006-1016 (2017) PMID:28255014 [BDPLT21]
  Berrou E et al. A mutation of the human EPHB2 gene leads to a major platelet functional defect. Blood 132:2067-2077 (2018) PMID:30213874 [BDPLT22]
  Ghevaert C et al. A nonsynonymous SNP in the ITGB3 gene disrupts the conserved membrane-proximal cytoplasmic salt bridge in the alphaIIbbeta3 integrin and cosegregates dominantly with abnormal proplatelet formation and macrothrombocytopenia. Blood 111:3407-14 (2008) PMID:18065693 [BDPLT24]
  Marin-Quilez A et al. A novel nonsense variant in TPM4 caused dominant macrothrombocytopenia, mild bleeding tendency and disrupted cytoskeleton remodeling. J Thromb Haemost 20:1248-1255 (2022) PMID:35170221 [BDPLT25]
  Kunicki TJ et al. Platelet adhesion to decorin but not collagen I correlates with the integrin alpha2 dimorphism E534K, the basis of the human platelet alloantigen (HPA)-5 system. Haematologica 97:692-5 (2012) PMID:22133774 [ITGA2]
